MNXR180966: RXN-5109

Reaction: diphosphate (MNXM11) + (E)-beta-ocimene (MNXM733891) = (2E)-geranyl phosphate (MNXM731876)
Not balanced or not checked.
Compounds:
- diphosphate (MNXM11; chebi:33019), HO7P2, charge -3, SMILES [H]OP(=O)([O-])OP(=O)([O-])[O-]
- (E)-beta-ocimene (MNXM733891; chebi:64280), C10H16, charge 0, SMILES C=C/C(C)=C/CC=C(C)C
- (2E)-geranyl phosphate (MNXM731876; chebi:88107), C10H17O4P, charge -2, SMILES CC(C)=CCC/C(C)=C/COP(=O)([O-])[O-]

The same reaction in each source database:
- ModelSEED rxn35569 (RXN-5109; reac_806): (E)-geranyl phosphate = PPi + beta-Ocimene
